Pathway figure: Cytoneme-mediated self-organization and asymmetric cell division in stem cells
Paper: Making cells inter-connected for signaling communication: a developmental view of cytonemes. Jiayue Ma, et al. Cell Commun Signal. 2025;23(NA). PMC12103778, F4
Automatic matches of the figure's words to Homo sapiens gene names (unchecked): WNT5A, WNT3A, CTNNB1

Caption: Cytoneme-mediated self-organization and asymmetric cell division in stem cells. (A) Schematic illustration of the self-organization of embryonic stem cells (ESCs) and trophoblast stem cells (TSCs). Cytonemes extending from ESCs to TSCs mediate Wnt3a signaling through LRP6 and iGluRs, leading to calcium transients and activation of the Wnt/β-catenin pathway. (B) Schematic illustration of asymmetric cell division, showing how the asymmetric distribution of β-catenin between daughter cells influences their fates, with one cell maintaining self-renewal capability and the other initiating differentiation
